Pathway: L-valine biosynthesis
Organism: Streptococcus pneumoniae serotype 4 (strain ATCC BAA-334 / TIGR4)

Class: Amino-acid biosynthesis

Sub-pathway: L-valine from pyruvate
Step 2 of 4: Ketol-acid reductoisomerase (NADP(+)), gene ilvC (SP_0447), UniProt Q97SD7, EC 1.1.1.86
  (2R)-2,3-dihydroxy-3-methylbutanoate + NADP(+) = (2S)-2-acetolactate + NADPH + H(+) [RHEA:22068]
  (2R,3R)-2,3-dihydroxy-3-methylpentanoate + NADP(+) = (S)-2-ethyl-2-hydroxy-3-oxobutanoate + NADPH + H(+) [RHEA:13493]
  Cofactors: Mg(2+)
  Evidence for the pathway: by sequence model
Step 3 of 4: Dihydroxy-acid dehydratase, gene ilvD (SP_2126), UniProt P65159, EC 4.2.1.9
  (2R)-2,3-dihydroxy-3-methylbutanoate => 3-methyl-2-oxobutanoate + H2O [RHEA:24809]
  (2R,3R)-2,3-dihydroxy-3-methylpentanoate => (S)-3-methyl-2-oxopentanoate + H2O [RHEA:27694]
  Cofactors: [2Fe-2S] cluster, Mg(2+)
  Evidence for the pathway: by sequence model
